Hexachloroethane
KEGG compound C19248

[Properties]
* Formula: C2Cl6
* Exact mass: 233.8131
* Mol weight: 236.73

[Cross-references]
* CAS: 67-72-1
* PubChem: 124489920
* ChEBI: 39227
